3-Dehydro-6-deoxoteasterone <=> 6-Deoxotyphasterol
KEGG reaction R07473

Equation
3-Dehydro-6-deoxoteasterone <=> 6-Deoxotyphasterol

Compounds
* 3-Dehydro-6-deoxoteasterone (C15800, C28H48O3)
* 6-Deoxotyphasterol (C15801, C28H50O3)

Substrate-product pairs
* 3-Dehydro-6-deoxoteasterone / 6-Deoxotyphasterol (RC00144)

Pathways
* Brassinosteroid biosynthesis (map00905)
* Metabolic pathways (map01100)
* Biosynthesis of secondary metabolites (map01110)

Modules
* Castasterone biosynthesis, campesterol => castasterone (M00371)
